Globoside GalGb4Cer (d18:1(4E))
===============================

SwissLipids class SLM:000001012.
Synonyms: Galactosylgloboside (d18:1(4E))
Parent class: Globoside GalGb4Cer
Formula: C51H89N2O28R
SMILES: CCCCCCCCCCCCCC=C[C@@H](O)[C@H](CO[C@@H]1O[C@H](CO)[C@@H](O[C@@H]2O[C@H](CO)[C@H](O[C@H]3O[C@H](CO)[C@H](O)[C@H](O[C@@H]4O[C@H](CO)[C@H](O)[C@H](O[C@@H]5O[C@H](CO)[C@H](O)[C@H](O)[C@H]5O)[C@H]4NC(C)=O)[C@H]3O)[C@H](O)[C@H]2O)[C@H](O)[C@H]1O)NC([*])=O
ChEBI: CHEBI:62571
Lipid structures in the class: 85
PMIDs: 10837462, 10854428, 11341836